IRF9: innate immunity interactions
Curated in InnateDB. Organism: Homo sapiens.

IRF9 physically associates with EIF2AK2 promoter (physical association; EIF2AK2 DNA). chromatin immunoprecipitation assay, epithelial cell of lung, lung adenocarcinoma cell line, PMID 21178011
STAT1 and IRF9 physically associate with STAT2 (physical association). anti bait coimmunoprecipitation, epithelial cell of lung, lung adenocarcinoma cell line, PMID 21178011